Glycan: (Gal)2 (GlcNAc)4 (LFuc)3 (Man)3
KEGG glycan G02721

## Properties
* Mass: 2079.9
* Composition: (Gal)2 (GlcNAc)4 (LFuc)3 (Man)3

## Cross-references
* CCSD
* GlyTouCan: G19287UY
* JCGGDB: JCGG-STR009694
